diphyllin biosynthesis

Source: MetaCyc pathway diagram

Processes:
1. justicidin B + O2 + a reduced [NADPH-hemoprotein reductase] => diphyllin + H2O + an oxidized [NADPH-hemoprotein reductase]
   catalysed by: justicidin B 7-hydroxylase

Identifier: PWY-6820
